Curated chemical-gene interactions, Comparative Toxicogenomics Database
Organism: Xenopus laevis

The compound results in decreased activity of protein:
- CFTR (PMID 15711774)

Compound: fenamic acid (MeSH C001209)
